EC 3.8.1.8: atrazine chlorohydrolase (BRENDA) (part 3 of 3)
Reaction: Atrazine + H2O = 4-(ethylamino)-2-hydroxy-6-(isopropylamino)-1,3,5-triazine + chloride

Purification:
- by ammonium sulfate precipitation and filtration using 100 and 50 kDa cut-off membrane filters; Arthrobacter sp. [Vaishampayan 2007]
- partially purified; Rhizobium sp. [Bouquard 1997]
- recombinant from Escherichia coli; Pseudomonas sp. [Seffernick 2002]
- recombinant His-tagged wild-type and mutant enzymes from Escherichia coli strain BL21(DE3) by nickel affinity chromatography, gel filtration, tag cleavage by by thrombin proteolysis, and again gel filtration; Pseudomonas sp. [Peat 2015]
- recombinant His-tagged wild-type and mutant enzymes from Escherichia coli strain BL21(DE3) solubilized from inclusion bodies by nickel affinity chromatography; Pseudomonas sp. [Wang 2013]
- recombinant wild-type and mutant enzymes from Escherichia coli strain Bl21(DE3); Paenarthrobacter aurescens [Seffernick 2010]
- using a CHT ceramic hydroxyapatite type I column; Pseudomonas sp. [Seffernick 2007]

Renaturation:
- solubilization of recombinant His-tagged wild-type and mutant enzymes from Escherichia coli strain BL21(DE3) inclusion bodies; Pseudomonas sp. [Wang 2013]

Application:
- agriculture (atrazine metabolites, i.e. alkylamines, are toxic in higher concentrations for the bacteria without buffered milieu due to low pH); Pseudomonas sp. [De Souza 1998a]
- agriculture (degradation of chemically stable and toxic herbicide atrazine in soil and groundwater to non-toxic hydroxyatrazine); Pseudomonas sp., Rhizobium sp. [De Souza 1995, De Souza 1996, Bouquard 1997]
- analysis (fiber-optic biosensors for detection of atrazine at low concentrations in soil using the atrazine chlorohydrolase and quantification of hydrochloric acid release, optimization, overview); Pseudomonas sp., Clavibacter michiganese [Das 2012]
- biotechnology (bioremediation); Escherichia coli [Scott 2009]
- environmental protection (biodegradation by cells encapsulated in silica gel is an economical and environmentally friendly method for the removal of toxic chemicals from the environment. Recombinant Escherichia coli expressing atrazine chlorohydrolase are encapsulated in organically modified silica gels composed of TEOS, silica nanoparticles, and either phenyltriethoxysilane or methyltriethoxysilane. The optimized PTES and MTES gels have atrazine biodegradation rates of 0.041 and 0.047 mol/ml gel, respectively. The rates are approximately 80% higher than that measured in the TEOS gel. Optimized hydrophobic gel material design can be used to enhance both removal and biodegradation of hydrophobic chemicals like atrazine); Pseudomonas sp. ADP [Benson 2018]
- environmental protection (bioremidiation, use of enhanced expression of a modified bacterial atrazine chlorohydrolase, p-AtzA, in transgenic grasses, tall fescue or Festuca arundinacea, ryegrass or Lolium perenne, and switchgrass or Panicum virgatum, and the legume alfalfa, Medicago sativa, for the biodegradation of atrazine); Pseudomonas sp. [Vail 2015]

Names used:
- enzyme shows 98% amino acid sequence identitiy with melamine deaminase from Pseudomonas sp. strain NRRL B-12227, but does not catalyse the same reaction; Pseudomonas sp. [Seffernick 2001]
- atrazine chlorohydrolase; Arthrobacter sp., Escherichia coli, Thermotoga maritima [Vaishampayan 2007, Scott 2009]
- atrazine chlorohydrolase 2; Paenarthrobacter aurescens [Seffernick 2010]
- AtzA; Pseudomonas sp., Paenarthrobacter nicotinovorans, Nocardia sp., Escherichia coli, Thermotoga maritima, Clavibacter michiganese, Arthrobacter sp., Aminobacter aminovorans, Haematococcus lacustris, Pseudomonas sp. ADP [De Souza 1996, Seffernick 2000, Seffernick 2002, Seffernick 2001, Aislabie 2005, Kersante 2006, Smith 2006, Scott 2009, Das 2012, Wang 2010, Peat 2015, Wang 2013, Noor 2014, Vail 2015, Guo 2016, Benson 2018]
- AtzB; Pseudomonas sp. [Seffernick 2007]
- hydroxyatrazine N-ethylaminohydrolase; Pseudomonas sp. [Seffernick 2007]
- triazine hydrolase; Paenarthrobacter aurescens [Seffernick 2010]
- TrZN; Nocardia sp., Paenarthrobacter aurescens, Arthrobacter sp. DNS10 [Smith 2005, Seffernick 2010, Jiang 2020]

pH Optimum:
- 6.9 assay at; Aminobacter aminovorans [Noor 2014]

References:
[De Souza 1995] De Souza, M.L.; Wackett, L.P.; Boundy-Mills, K.L.; Mandelbaum, R.T.; Sadowsky, M.J. Cloning, characterization, and expression of a gene region from Pseudomonas sp. strain ADP involved in the dechlorination of atrazine (1995), Appl. Environ. Microbiol., 61, 3373-3378.
[De Souza 1996] De Souza, M.L.; Sadowsky, M.J.; Wackett, L.P. Atrazine chlorohydrolase from Pseudomonas sp. strain ADP: gene sequence, enzyme purification, and protein characterization (1996), J. Bacteriol., 178, 4894-4900.
[De Souza 1998a] De Souza, M.L.; Newcombe, D.; Alvey, S.; Crowley, D.E.; Hay, A.; Sadowsky, M.J.; Wackett, L.P. Molecular basis of a bacterial consortium: interspecies catabolism of atrazine (1998), Appl. Environ. Microbiol., 64, 178-184.
[Seffernick 2000] Seffernick, J.; Johnson, G.; Sadowsky, M.J.; Wackett, L.P. Substrate specificity of atrazine chlorohydrolase and atrazine-catabolizing bacteria (2000), Appl. Environ. Microbiol., 66, 4247-4252.
[Bouquard 1997] Bouquard, C.; Ouazzani, J.; Prome, J.C.; Michel-Briand, Y.; Plesiat, P. Dechlorination of atrazine by Rhizobium sp. isolate (1997), Appl. Environ. Microbiol., 63, 862-866.
[Seffernick 2002] Seffernick, J.L.; McTavish, H.; Osborne, J.P.; de Souza, M.L.; Sadowsky, M.J.; Wackett, L.P. Atrazine chlorohydrolase from Pseudomonas sp. strain ADP is a metalloenzyme (2002), Biochemistry, 41, 14430-14437.
[Seffernick 2001] Seffernick, J.L.; de Souza, M.L.; Sadowsky, M.J.; Wackett, L.P. Melamine deaminase and atrazine chlorohydrolase: 98 percent identical but functionally different (2001), J. Bacteriol., 183, 2405-2410.
[Aislabie 2005] Aislabie, J.; Bej, A.K.; Ryburn, J.; Lloyd, N.; Wilkins, A. Characterization of Arthrobacter nicotinovorans HIM, an atrazine-degrading bacterium, from agricultural soil New Zealand (2005), FEMS Microbiol. Ecol., 52, 279-286.
[Smith 2005] Smith, D.; Alvey, S.; Crowley, D.E. Cooperative catabolic pathways within an atrazine-degrading enrichment culture isolated from soil (2005), FEMS Microbiol. Ecol., 53, 265-273.
[Kersante 2006] Kersante, A.; Martin-Laurent, F.; Soulas, G.; Binet, F. Interactions of earthworms with Atrazine-degrading bacteria in an agricultural soil (2006), FEMS Microbiol. Ecol., 57, 192-205.
[Smith 2006] Smith, D.; Crowley, D.E. Contribution of ethylamine degrading bacteria to atrazine degradation in soils (2006), FEMS Microbiol. Ecol., 58, 271-277.
[Vaishampayan 2007] Vaishampayan, P.A.; Kanekar, P.P.; Dhakephalkar, P.K. Isolation and characterization of Arthrobacter sp. strain MCM B-436, an atrazine-degrading bacterium, from rhizospheric soil (2007), Int. Biodeter. Biodegrad., 60, 273-278.
[Seffernick 2007] Seffernick, J.L.; Aleem, A.; Osborne, J.P.; Johnson, G.; Sadowsky, M.J.; Wackett, L.P. Hydroxyatrazine N-ethylaminohydrolase (AtzB): an amidohydrolase superfamily enzyme catalyzing deamination and dechlorination (2007), J. Bacteriol., 189, 6989-6997.
[Scott 2009] Scott, C.; Jackson, C.J.; Coppin, C.W.; Mourant, R.G.; Hilton, M.E.; Russell, R.J.; Oakeshott, J.G. Atrazine chlorohydrolase: catalytic improvement and evolution (2009), Appl. Environ. Microbiol., 75, 2184-2191.
[Das 2012] Das, N.; Reardon, K. Fiber-optic biosensor for the detection of atrazine: characterization and continuous measurements (2012), Anal. Lett., 45, 251-261.
[Seffernick 2010] Seffernick, J.L.; Reynolds, E.; Fedorov, A.A.; Fedorov, E.; Almo, S.C.; Sadowsky, M.J.; Wackett, L.P. X-ray structure and mutational analysis of the atrazine chlorohydrolase TrzN (2010), J. Biol. Chem., 285, 30606-30614.
[Wang 2010] Wang, H.; Chen, X.; Xing, X.; Hao, X.; Chen, D. Transgenic tobacco plants expressing atzA exhibit resistance and strong ability to degrade atrazine (2010), Plant Cell Rep., 29, 1391-1399.
[Peat 2015] Peat, T.S.; Newman, J.; Balotra, S.; Lucent, D.; Warden, A.C.; Scott, C. The structure of the hexameric atrazine chlorohydrolase AtzA (2015), Acta Crystallogr. Sect. D, 71, 710-720.
[Wang 2013] Wang, Y.; Li, X.; Chen, X.; Chen, D. Directed evolution and characterization of atrazine chlorohydrolase variants with enhanced activity (2013), Biochemistry (Moscow), 78, 1104-1111.
[Noor 2014] Noor, S.; Changey, F.; Oakeshott, J.; Scott, C.; Martin-Laurent, F. Ongoing functional evolution of the bacterial atrazine chlorohydrolase AtzA (2014), Biodegradation, 25, 21-30.
[Vail 2015] Vail, A.; Wang, P.; Uefuji, H.; Samac, D.; Vance, C.; Wackett, L.; Sadowsky, M. Biodegradation of atrazine by three transgenic grasses and alfalfa expressing a modified bacterial atrazine chlorohydrolase gene (2015), Transgenic Res., 24, 475-488.
[Guo 2016] Guo, Y.; Zhao, P.; Zhang, W.; Li, X.; Chen, X.; Chen, D. Catalytic improvement and structural analysis of atrazine chlorohydrolase by site-saturation mutagenesis (2016), Biosci. Biotechnol. Biochem., 80, 1336-1343 .
[Jiang 2020] Jiang, Z.; Chen, J.; Li, J.; Cao, B.; Chen, Y.; Liu, D.; Wang, X.; Zhang, Y. Exogenous Zn2+ enhance the biodegradation of atrazine by regulating the chlorohydrolase gene trzN transcription and membrane permeability of the degrader Arthrobacter sp. DNS10 (2020), Chemosphere, 238, 124594 .
[Benson 2018] Benson, J.J.; Sakkos, J.K.; Radian, A.; Wackett, L.P.; Aksan, A. Enhanced biodegradation of atrazine by bacteria encapsulated in organically modified silica gels (2018), J. Colloid Interface Sci., 510, 57-68 .